Reaction: O-[S-(3Z,15Z-tetratriacontadienoylpantetheine)-4'-phosphoryl]-L-serine residue = O-[S-(2E,15Z-tetratriacontadienoylpantetheine)-4'-phosphoryl]-L-serine residue
Mass and charge balanced.
Compounds:
- O-[S-(3Z,15Z-tetratriacontadienoylpantetheine)-4'-phosphoryl]-L-serine residue (MNXM11044; chebi:87876), C48H87N3O9PS*2, charge -1, SMILES [*]N[C@@H](COP(=O)([O-])OCC(C)(C)[C@@H](O)C(=O)NCCC(=O)NCCSC(=O)C/C=C\CCCCCCCCCC/C=C\CCCCCCCCCCCCCCCCCC)C([*])=O
- O-[S-(2E,15Z-tetratriacontadienoylpantetheine)-4'-phosphoryl]-L-serine residue (MNXM9165; chebi:87875), C48H87N3O9PS*2, charge -1, SMILES [*]N[C@@H](COP(=O)([O-])OCC(C)(C)[C@@H](O)C(=O)NCCC(=O)NCCSC(=O)/C=C/CCCCCCCCCCC/C=C\CCCCCCCCCCCCCCCCCC)C([*])=O

The same reaction in each source database:
- MetaCyc: a trans-delta2-cis-delta15-C34:2-[acp] => a cis,cis-delta3,15-C34:2-[acp]
- ModelSEED: a trans-delta2-cis-delta15-C34:2-[acp] = a cis,cis-delta3,15-C34:2-[acp]

Names: trans-delta2-cis-delta15-C34:2-[acyl-carrier protein] isomerase; trans-delta2-cis-delta15-C34:2-[acyl-carrier protein] reductase; RXN1G-674.c; trans-2-decenoyl-[acyl-carrier-protein] isomerase
EC numbers: 5.3.3.14 (trans-2-decenoyl-[acyl-carrier-protein] isomerase)
Source identifiers: MetaCyc RXN1G-674, ModelSEED rxn26691
MetaNetX MNXR123606
